Reaction: Coenzyme A + 3-Oxododecanoyl-CoA <-> Acetyl-CoA + 3-Ketodecanoyl-CoA (SABIO-RK)
MetaNetX Reaction: MNXR131595

Candida tropicalis: acetyl-CoA C-acyltransferase (EC 2.3.1.16), P33290. Source: Peroxisomal acetoacetyl-CoA thiolase and 3-ketoacyl-CoA thiolase from an n-alkane-utilizing yeast, Candida tropicalis: purification and characterization (PMID 2575092).
  3-Oxododecanoyl-CoA + Coenzyme A => Acetyl-CoA + 3-Ketodecanoyl-CoA; pH 8.3, 30 °C; concentration(3-Oxododecanoyl-CoA) 2.5e-06 to 6e-05 M, Km(3-Oxododecanoyl-CoA) 9.3e-06 M, Vmax 0.002167 mol s^-1 g^-1, concentration(Coenzyme A) 0.0001 M